Metabolic and Epigenetic Regulation by Estrogen in Adipocytes
Metabolic and Epigenetic Regulation by Estrogen in Adipocytes. Jan-Inge Bjune, et al. Front Endocrinol (Lausanne). 2022;13:828780. PMC8901598, F2

Epigenetic effects of ERα/β in adipocytes. (A) ERα can bind to promoter regions with repressive H3K9me3 marks (I-VI), where it recruits the histone demethylase KDM4B (also known as JMJD2B), which specifically removes these marks (II). This enables the recruitment and activity of the methyl transferase MLL2, which trimethylates lysine 4 on histone 3, forming activating H3K4me3 marks, which promotes gene expression (III). This process may occur on the promoters of Pparg and C/ebp, promoting adipogenesis. Conversely, ERα can also bind to actively transcribed genes characterized by H3K27ac marks (IV), where it binds various coregulators, including NRIP1, that enables binding of histone deacetylases (HDACs), which remove the acetyl groups on H3K27 (V). Finally, the ERα/NRIP1/HDAC complex can further bind the PRC2/EZH2 polycomb complex, which adds methyl groups to form repressive H3K27me3 marks (VI). This process can also occur on the Pparg and C/ebp promoter/enhancers, inhibiting adipogenesis. Although the repressive pathway appears most predominant, further studies should investigate whether the activating pathway indeed plays a role in certain preadipocyte/mesenchymal stem cell subpopulations. (B) ERα and ERβ affects DNA methylation through several mechanisms. ERα promotes de novo methylation and gene silencing by binding to actively transcribed regions (I), where the ERα/HDAC/PRC2/EZH2 complex first converts activating H3K27ac marks to repressive H3K27me3 marks (see IV-VI for details). The DNA methyl transferase DNMT3 recognizes the H3K27me3 marks, and stabilized by the ERα/HDAC/PRC2/EZH2 complex it adds a methyl group to cytosine residues on the surrounding DNA, leading to stable gene silencing (II-III). Conversely, ERα can inhibit passive DNA methylation after cell division. This occurs by transcriptional inhibition of DNMT1, which copies the DNA methylation pattern of the old DNA strand onto the newly synthesized DNA (IV-V). Red methyl groups (bottom panel V) represent hypomethylated regions in response to ERα-mediated repression of DNMT1, leading to increased beiging. ERα and/or ERβ can also promote active demethylation by recruitment of TET2, AID/APOBEC/BER complexes, which alter methylated cytosines in numerous ways that ultimately restores unmodified cytosine (VI-I). Active demethylation likely remodels adipogenic super-enhancers, and has been found to inhibit adipogenesis and increase Glut4 expression. C, Cytosine; 5mC, 5-methylcytosine; 5hmC, 5-hydroxymethylcytosine; 5fmC, 5-formylcytosine; 5caC, 5-carboxylcytosine; 5hmU, 5-hydroxymethyluracyl. Figure created in BioRender.com.

Candidate Homo sapiens genes, from OCR of the figure and alias matching: PPARG, EBP, TET2, TDG, ERG, KDM4B, EZH2, ADRB3, DIO2, UCP1, DNMT1
Candidate Mus musculus genes, from OCR of the figure and alias matching: Pparg, Ebp, Tet2, Tdg, Erg, Kdm4b, Ezh2, Adrb3, Dio2, Ucp1, Dnmt1
